One subsystem of hanpo-GEM, a genome-scale metabolic model of Ogataea polymorpha: 2 reactions and 2 genes.

1. beta-1,4 mannosyltransferase, EC 2.4.1.142
   GDP-alpha-D-mannose + N,N'-diacetylchitobiosyldiphosphodolichol → beta-D-mannosyldiacetylchitobiosyldiphosphodolichol + GDP  (cytoplasm)
   Genes: Hanpo2_75794
   Evidence: PMID 6368538

2. dolichyl-phosphate D-mannosyltransferase, EC 2.4.1.83
   dolichyl phosphate [cytoplasm] + GDP-alpha-D-mannose [cytoplasm] → dolichyl D-mannosyl phosphate [endoplasmic reticulum] + GDP [cytoplasm]
   Genes: DPM1

Subsystem: N-Glycan biosynthesis